Curated chemical-gene interactions, Comparative Toxicogenomics Database
Organism: Hemicentrotus pulcherrimus

The compound results in decreased phosphorylation of protein:
- MYL9 (PMID 17968985)

Compound: ML 9 (MeSH C056218)
